Relations of Homo sapiens cocaine(1+) in Recon X, through Pathway Commons
The pairs below are inferred automatically from reactions and complexes. Any citations are for those, not for the pair itself.

cocaine(1+) is used to produce benzoate [PMID 9169443]; ecgoninium methyl ester(1+) [PMID 9169443].